dTDP-3-acetamido-alpha-D-fucose biosynthesis (MetaCyc pathway; reactions matched in BKMS-react)

1. dTTP + alpha-D-glucose 1-phosphate = diphosphate + dTDP-alpha-D-glucose
   enzyme: glucose-1-phosphate thymidylyltransferase (EC 2.7.7.24) [Escherichia coli K-12 rfbA, rffH; Bacillus subtilis subsp. subtilis str. 168 rmlA]; UTP-monosaccharide-1-phosphate uridylyltransferase (EC 2.7.7.64) [Arabidopsis thaliana USP]; UTP-glucose-1-phosphate uridylyltransferase (EC 2.7.7.9) [Homo sapiens UGP2; Mus musculus Ugp2; Saccharomyces cerevisiae S288C UGP1, YHL012W; Escherichia coli K-12 galF, galU; Arabidopsis thaliana GLCNAC1PUT2, UGP1, UGP2, UGP3; Bacillus subtilis subsp. subtilis str. 168 gtaB, yngB, ytdA]
   note: natural substrates
   ids: KEGG R02328; MetaCyc DTDPGLUCOSEPP-RXN; SABIO-RK 2281,8935; BRENDA BR47871,BS426212
2. acetyl-CoA + dTDP-3-amino-3,6-dideoxy-alpha-D-galactopyranose = CoA + dTDP-3-acetamido-3,6-dideoxy-alpha-D-galactopyranose
   enzyme: dTDP-3-amino-3,6-dideoxy-alpha-D-galactopyranose 3-N-acetyltransferase (EC 2.3.1.197)
   note: natural substrates
   ids: MetaCyc RXN-12806; BRENDA BR49889
3. dTDP-3-amino-3,6-dideoxy-alpha-D-galactopyranose + 2-oxoglutarate = dTDP-3-dehydro-6-deoxy-alpha-D-galactopyranose + L-glutamate
   enzyme: dTDP-3-amino-3,6-dideoxy-alpha-D-galactopyranose transaminase (EC 2.6.1.90)
   note: natural substrates
   ids: MetaCyc RXN-12811; BRENDA BR49900
4. dTDP-4-dehydro-6-deoxy-alpha-D-glucopyranose = dTDP-3-dehydro-6-deoxy-alpha-D-galactopyranose
   enzyme: TDP-4-oxo-6-deoxy-alpha-D-glucose-3,4-oxoisomerase (dTDP-3-dehydro-6-deoxy-alpha-D-galactopyranose-forming) (EC 5.3.2.3)
   note: natural substrates
   ids: MetaCyc RXN-12839; BRENDA BR49956
5. dTDP-alpha-D-glucose = dTDP-4-dehydro-6-deoxy-alpha-D-glucose + H2O
   enzyme: dTDP-glucose 4,6-dehydratase (EC 4.2.1.46) [Escherichia coli K-12 rfbB, rffG; Bacillus subtilis subsp. subtilis str. 168 rfbB]; UDP-glucose 4,6-dehydratase (EC 4.2.1.76) [Homo sapiens TGDS; Mus musculus Tgds; Arabidopsis thaliana RHM1, RHM2, RHM3]
   note: natural substrates
   ids: KEGG R06513; MetaCyc DTDPGLUCDEHYDRAT-RXN; SABIO-RK 2648,8948; BRENDA BR425
Gene names in square brackets are Swiss-Prot proteins with that EC number.